An enzyme

[Reaction]
- ATP + 1-phosphatidyl-1D-myo-inositol = ADP + 1-phosphatidyl-1D-myo-inositol 3-phosphate

[Reactions in KEGG]
- ATP + 1-Phosphatidyl-D-myo-inositol <=> ADP + 1-Phosphatidyl-1D-myo-inositol 3-phosphate (R03362)

[Substrates]
- ATP; 1-phosphatidyl-1D-myo-inositol

[Products]
- ADP; 1-phosphatidyl-1D-myo-inositol 3-phosphate

[Pathways]
- Inositol phosphate metabolism (map00562)
- Metabolic pathways (map01100)

This enzyme is phosphatidylinositol 3-kinase.
EC 2.7.1.137
Class: Transferases > Transferring phosphorus-containing groups > Phosphotransferases with an alcohol group as acceptor
Systematic name: ATP:1-phosphatidyl-1D-myo-inositol 3-phosphotransferase
Also called: 1-phosphatidylinositol 3-kinase; type III phosphoinositide 3-kinase; Vps34p; type I phosphatidylinositol kinase

[Comment]
- One mammalian isoform is known.

[Orthologs]
- phosphatidylinositol 3-kinase (PIK3C3, VPS34, K00914): human PIK3C3; budding yeast VPS34; Arabidopsis VPS34

[History]
- EC 2.7.1.137 created 1992, modified 2002

[References]
- Whitman M et al. Type I phosphatidylinositol kinase makes a novel inositol phospholipid, phosphatidylinositol-3-phosphate. Nature 332:644-6 (1988) PMID:2833705
- Vanhaesebroeck B et al. Synthesis and function of 3-phosphorylated inositol lipids. Annu Rev Biochem 70:535-602 (2001) PMID:11395417
